L-isoleucine biosynthesis in Escherichia coli (strain K12 / DH10B)

Class: Amino-acid biosynthesis

Sub-pathway: L-isoleucine from 2-oxobutanoate
Step 2 of 4: Ketol-acid reductoisomerase (NADP(+)), gene ilvC (ECDH10B_3963), UniProt B1X9Z0, EC 1.1.1.86
  (2R)-2,3-dihydroxy-3-methylbutanoate + NADP(+) = (2S)-2-acetolactate + NADPH + H(+) [RHEA:22068]
  (2R,3R)-2,3-dihydroxy-3-methylpentanoate + NADP(+) = (S)-2-ethyl-2-hydroxy-3-oxobutanoate + NADPH + H(+) [RHEA:13493]
  Cofactors: Mg(2+)
  Function: Involved in the biosynthesis of branched-chain amino acids (BCAA). Catalyzes an alkyl-migration followed by a ketol-acid reduction of (S)-2-acetolactate (S2AL) to yield (R)-2,3-dihydroxy-isovalerate. In the isomerase reaction, S2AL is rearranged via a Mg-dependent methyl migration to produce 3-hydroxy-3-methyl-2-ketobutyrate (HMKB). In the reductase reaction, this 2-ketoacid undergoes a metal-dependent reduction by NADPH to yield (R)-2,3-dihydroxy-isovalerate.
  Evidence for the pathway: by sequence model
